Organism: Homo sapiens
Source: DisGeNet, disease

Members (13):
CALCA, CXCL8, GATA1, GSTM2, MTHFR, NTF3, PRDX2, PRDX6, RCAN1, S100B, SLC19A1, SOD1, VIP

Category: Trisomy 21, Mitotic Nondisjunction